A KEGG ortholog group

[Functional classification]
* KEGG Orthology (KO) > Brite Hierarchies > Protein families: genetic information processing > Chromosome and associated proteins
* Chromosome and associated proteins > Eukaryotic type > Centrosome formation proteins > Centriole proteins

The ortholog described above: spindle and centriole-associated protein 1
KEGG ortholog K16490
Symbol: SPICE1

[Genes in model organisms]
* Homo sapiens (human): SPICE1
* Mus musculus (house mouse): Spice1
* Rattus norvegicus (rat): Spice1
* Danio rerio (zebrafish): spice1

[References]
* Archinti M et al. SPICE--a previously uncharacterized protein required for centriole duplication and mitotic chromosome congression. J Cell Sci 123:3039-46 (2010) doi:10.1242/jcs.069963
